# neuropeptide FF receptor agonist
Type: small molecule
Organism: Homo sapiens
Identifier: CHEBI:141000

Targets:
1. neuropeptide FF receptor agonist (small molecule) up-regulates the activity of NPFFR1 by chemical activation. PMID 31160049
2. neuropeptide FF receptor agonist (small molecule) up-regulates the activity of NPFFR2 by chemical activation. PMID 31160049